Organism: Homo sapiens
Source: CollecTRI2
Regulator class: DNA-binding transcription factor
Content: signed links from curated resources and from text mining of abstracts (ExTRI2); counts in brackets are statements of an increase or a decrease

Activated targets (1):
- HIF1A (hypoxia inducible factor 1 subunit alpha): ExTRI2; PMID 37938614

Regulator: ZNF778 (zinc finger protein 778)
